Ifi204 (interferon activated gene 204)
Mus musculus, PhosphoSitePlus regulatory sites

Protein type: Transcription factor
UniProt: P0DOV2_VAR_I158S

Modified sites with a known effect (2):
- R12 methylation: YKRIVLLrGLECINK | domain PYRIN | process: signaling pathway regulation | note: dsDNA-stimulated STING pathway activation | PMID 32641491
- S158 phosphorylation: STAQKRKsMREEETG | function: intracellular localization | PMID 18165224
